Organism: Homo sapiens
Source: CORUM
Cell line: HEK293T cells
Purification: anti tag coimmunoprecipitation
Reference: PMID 15247281

Subunits (2):
- TIRAP (TIR domain containing adaptor protein): Toll/interleukin-1 receptor domain-containing adapter protein
- TRAF6 (TNF receptor associated factor 6): TNF receptor-associated factor 6

Complex: TIRAP-TRAF6 complex
TIRAP (MAL) interacts with TRAF6 in response to TLR2 and TLR4 stimulation. By mediating Ser phosphorylation of the p65 subunit of NF-kappaB the complex is responsible for transactivation of NF-kappaB. (PMID:19592497)
Synonyms: MAL-TRAF6 complex
Functions: pattern recognition receptor signaling pathway; MyD88-independent toll-like receptor signaling pathway; inflammatory response; response to lipopolysaccharide; toll-like receptor 2 signaling pathway; toll-like receptor 4 signaling pathway; innate immune response; positive regulation of NF-kappaB transcription factor activity
